3-O-methylmyricetin (cpd33379) in ModelSEED biochemistry

formula C16H11O8, charge -1, mass 332.266; SMILES COc1c(-c2cc(O)c(O)c(O)c2)oc2cc([O-])cc(O)c2c1=O; InChIKey XWTLYULBWZQAAZ-UHFFFAOYSA-M

Synonyms: myricetin 3-methyl ether

MetaCyc CPD-14930

Formed in:
- S-Adenosyl-L-methionine + Myricetin <=> S-Adenosyl-homocysteine + H+ + 3-O-methylmyricetin (rxn41426)
Consumed in:
- S-Adenosyl-L-methionine + 3-O-methylmyricetin <=> S-Adenosyl-homocysteine + H+ + 3,7-dimethylmyricetin (rxn48565)